chlorite
Homo sapiens, Comparative Toxicogenomics Database, MeSH C001599

Chlorite results in decreased activity of protein:
- CAT, G6PD, GSR, TXNRD1 (PMID 27478981)

Chlorite results in increased activity of protein:
- ACHE, LDHB, SOD1 (PMID 27478981)

Effects on cell and tissue processes:
- chlorite results in decreased cell redox homeostasis, in Erythrocytes (PMID 27478981)
- [chlorite results in decreased cell redox homeostasis] which results in decreased abundance of Sulfhydryl Compounds, in Erythrocytes (PMID 27478981)
- [chlorite results in decreased cell redox homeostasis] which results in decreased reduction of Metals, in Erythrocytes (PMID 27478981)
- [chlorite results in decreased cell redox homeostasis] which results in increased abundance of Free Radicals, in Erythrocytes (PMID 27478981)
- chlorite results in increased cellular hypotonic salinity response, in Erythrocytes (PMID 27478981)
- chlorite results in increased glutathione derivative biosynthetic process, in Erythrocytes (PMID 27478981)
- chlorite affects glutathione metabolic process, in Erythrocytes (PMID 27478981)
- [chlorite affects glutathione metabolic process] which results in decreased abundance of Glutathione, in Erythrocytes (PMID 27478981)
- chlorite affects hemoglobin metabolic process, in Erythrocytes (PMID 27478981)
- chlorite results in increased lipid oxidation, in Erythrocytes (PMID 27478981)
- [chlorite results in increased lipid oxidation] which results in increased abundance of Malondialdehyde, in Erythrocytes (PMID 27478981)
- chlorite results in decreased positive regulation of glutathione peroxidase activity, in Erythrocytes (PMID 27478981)
- chlorite results in increased positive regulation of nitric oxide biosynthetic process, in Erythrocytes (PMID 27478981)
- chlorite results in decreased positive regulation of P-type sodium:potassium-exchanging transporter activity, in Erythrocytes (PMID 27478981)
- chlorite results in increased positive regulation of reactive oxygen species biosynthetic process, in Erythrocytes (PMID 27478981)
- [chlorite results in increased positive regulation of reactive oxygen species biosynthetic process] which results in increased abundance of Hydrogen Peroxide, in Erythrocytes (PMID 27478981)
- chlorite results in increased protein oxidation, in Erythrocytes (PMID 27478981)
- chlorite results in decreased regulation of cell shape, in Erythrocytes (PMID 27478981)
- chlorite results in decreased regulation of plasma membrane organization, in Erythrocytes (PMID 27478981)
